Organism: Shewanella baltica (strain OS155 / ATCC BAA-1091)

Sub-pathway: N-formimidoyl-L-glutamate from L-histidine
Step 2 of 3: Urocanate hydratase, gene hutU (Sbal_4252), UniProt A3DAF4, EC 4.2.1.49
  4-imidazolone-5-propanoate = trans-urocanate + H2O [RHEA:13101]
  Cofactors: NAD(+)
  Location: Cytoplasm
  Evidence for the pathway: by sequence model
Step 3 of 3: Imidazolonepropionase, gene hutI (Sbal_4254), UniProt A3DAF6, EC 3.5.2.7
  4-imidazolone-5-propanoate + H2O = N-formimidoyl-L-glutamate [RHEA:23660]
  Cofactors: Zn(2+), Fe(3+)
  Location: Cytoplasm
  Function: Catalyzes the hydrolytic cleavage of the carbon-nitrogen bond in imidazolone-5-propanoate to yield N-formimidoyl-L-glutamate. It is the third step in the universal histidine degradation pathway.
  Evidence for the pathway: by sequence model

Pathway: L-histidine degradation into L-glutamate (amino-acid degradation) in Shewanella baltica (strain OS155 / ATCC BAA-1091).
